Reaction: an (8Z,11Z,14Z,17Z)-eicosatetraenoyl-containing glycerolipid + 2 a reduced b-type cytochrome + O2 = a (5Z,8Z,11Z,14Z,17Z)-eicosapentaenoyl-containing glycerolipid + 2 an oxidized b-type cytochrome + 2 H2O
Not balanced or not checked.

The same reaction in each source database:
- MetaCyc: a [glycerolipid]-(8Z,11Z,14Z,17Z)-icosatetraenoate + dioxygen + 2 a ferrocytochrome b5 + 2 H+ => a [glycerolipid]-(5Z,8Z,11Z,14Z,17Z)-icosapentaenoate + 2 H2O + 2 a ferricytochrome b5

Names: acyl-lipid (8-3)-desaturase
EC numbers: 1.14.19.30 (acyl-lipid (8-3)-desaturase)
Source identifiers: MetaCyc RXN-8350
MetaNetX MNXR122276
